Compound: Fenpropathrin
KEGG compound C18411

[Properties]
- Formula: C22H23NO3
- Exact mass: 349.1678
- Mol weight: 349.42

[Classification]
- Pesticides > Pesticides > Insecticides > Pyrethroid insecticides

[Cross-references]
- CAS: 39515-41-8
- PubChem: 124489085
- ChEBI: 39353
